Capillartemisin B
KEGG compound C17795

Properties
Formula: C19H24O4
Exact mass: 316.1675
Mol weight: 316.39

Cross-references
CAS: 85819-51-8
PubChem: 96024110
NIKKAJI: J397.846J
